Pathway: D-galactonate degradation
Organism: Escherichia coli (strain UTI89 / UPEC)

Class: Carbohydrate acid metabolism

Sub-pathway: D-glyceraldehyde 3-phosphate and pyruvate from D-galactonate
Step 1 of 3: D-galactonate dehydratase, gene dgoD (UTI89_C4243), UniProt Q1R4P4, EC 4.2.1.6
  D-galactonate = 2-dehydro-3-deoxy-D-galactonate + H2O [RHEA:18649]
  Cofactors: Mg(2+)
  Evidence for the pathway: by sequence model
